FAD reductase [NAD(P)H]
KEGG ortholog K16902
EC: 1.5.1.45

[Reactions catalysed]
* 4-Hydroxyphenylacetate + Oxygen + NADH + H+ <=> 3,4-Dihydroxyphenylacetate + NAD+ + H2O (R02698)
* 3-Hydroxyphenylacetate + Oxygen + NADH + H+ <=> 3,4-Dihydroxyphenylacetate + NAD+ + H2O (R03299)
* Anthranilate + FADH2 + Oxygen <=> 3-Hydroxyanthranilate + FAD + H2O (R09517)
* FAD + NADPH + H+ <=> FADH2 + NADP+ (R09520)
* FADH2 + NAD+ <=> FAD + NADH + H+ (R09748)

[Pathways]
* Tyrosine metabolism (map00350)
* Tryptophan metabolism (map00380)
* Riboflavin metabolism (map00740)
* Metabolic pathways (map01100)
* Microbial metabolism in diverse environments (map01120)

[Functional classification]
* Enzymes > 1. Oxidoreductases > 1.5  Acting on the CH-NH group of donors > 1.5.1  With NAD+ or NADP+ as acceptor > 1.5.1.45  FAD reductase [NAD(P)H]

[Cross-references]
* COG: COG0431

[References]
* Liu X et al. Characterization of the anthranilate degradation pathway in Geobacillus thermodenitrificans NG80-2. Microbiology 156:589-95 (2010) doi:10.1099/mic.0.031880-0
